Organism: Burkholderia orbicola (strain AU 1054)

Sub-pathway: menaquinol from 1,4-dihydroxy-2-naphthoate
Step 2 of 2: Ubiquinone/menaquinone biosynthesis C-methyltransferase UbiE, gene ubiE (Bcen_2120), UniProt Q1BTN4, EC 2.1.1.163, 2.1.1.201
  a 2-demethylmenaquinol + S-adenosyl-L-methionine = a menaquinol + S-adenosyl-L-homocysteine + H(+) [RHEA:42640]
  a 2-methoxy-6-(all-trans-polyprenyl)benzene-1,4-diol + S-adenosyl-L-methionine = a 5-methoxy-2-methyl-3-(all-trans-polyprenyl)benzene-1,4-diol + S-adenosyl-L-homocysteine + H(+) [RHEA:28286]
  Evidence for the pathway: by sequence model

Pathway: menaquinone biosynthesis (quinol/quinone metabolism) in Burkholderia orbicola (strain AU 1054).
